PRTN3
Organism: Homo sapiens
Identifier: P24158
Protein name: Myeloblastin

Regulation collected from pathway and interaction resources:
- IL18 (Interleukin-18) activates PRTN3 [InnateDB, Wang; PMID 22270365]
- SPI1 (Transcription factor PU.1) activates PRTN3 [SPIKE, Wang; PMID 8943304]
- Signalling regulators without a cited paper, each activates PRTN3: CEBPA, CEBPB, CEBPD, IFNA1, MYB [Wang]
- Signalling regulators without a cited paper, each inhibits PRTN3: ELANE, MAPK1 [Wang]
- SPI1 (Transcription factor PU.1) induces transcription of PRTN3 [DoRothEA-A, ExTRI, HOCOMOCO, PAZAR, RegNetwork, TFactS, TRED, TRRUST, DoRothEA confidence A; PMID 10677505, 8943304]
- MYC (Myc proto-oncogene protein) induces transcription of PRTN3 [DoRothEA-A, HOCOMOCO, HTRI, HTRIdb, JASPAR, RegNetwork, TRED, DoRothEA confidence A; PMID 12695333]
- Binding partners, no direction known: CAMP [HPRD, InnateDB; PMID 11389039]; SERPINB1 [BioGRID, HINT, HPRD; PMID 12114510, 33961781, 7654387]; SMAD3 [HPRD, SPIKE; PMID 15527767, 17145710]

Intercellular roles and location: extracellular, intracellular, plasma membrane, receptor, secreted, secreted enzyme, secreted peptidase